Compound: 3alpha,6alpha-Dihydroxy-5beta-pregnan-20-one
KEGG compound C14608
Also called: 6alpha-Hydroxypregnanolone

## Properties
  Formula: C21H34O3
  Exact mass: 334.2508
  Mol weight: 334.4929

## Cross-references
  CAS: 570-78-5
  PubChem: 17395608
  ChEBI: 34355
  NIKKAJI: J14.709E
